BICD2 (Homo sapiens): relations recorded in Comparative Toxicogenomics Database

BICD2 is affected by (-)-epigallocatechin 3-gallate [PMID 22079256]; 17beta-estradiol [PMID 22574217]; 17beta-hydroxy-5alpha-androstan-3-one [PMID 29581250]; 2,3,7,8-tetrachlorodibenzodioxine [PMID 19684285]; FR900359 [PMID 37730182]; N(alpha)-methyl-L-tryptophan [PMID 31054353]; Resveratrol [PMID 23557933]; Vitamin E [PMID 19244175]; benzo[a]pyrene [PMID 30157460]; benzo[a]pyrene diol epoxide I [PMID 19150397, 20018196]; cadmium dichloride [PMID 24527689, 26472689]; caffeine [PMID 35688186]; calcium dichloride [PMID 25824407]; clothianidin [PMID 31626844]; cyclosporin A [PMID 25562108]; dicrotophos [PMID 28302478]; ivermectin [PMID 32959892]; leflunomide [PMID 28988120]; paracetamol [PMID 22230336]; potassium chromate [PMID 22079256]; sodium arsenite [PMID 30528433]; torcetrapib [PMID 23228038]; valproic acid [PMID 23179753, 25064622, 25979313, 29154799].